Reaction: H+ + NADPH + O2 + 7-Ethoxyresorufin <-> Ethanol + NADP+ + Resorufin (SABIO-RK)

Canis familiaris: unspecific monooxygenase (EC 1.14.14.1). Source: In vitro cytochrome P450-mediated hepatic activities for five substrates in specific pathogen free chickens (PMID 11696084).
  H+ + O2 + NADPH + 7-Ethoxyresorufin => NADP+ + Ethanol + Resorufin; tissue liver; rate law Michaelis-Menten; pH 7.4, 37 °C; Vmax 7.833e-09 ± 5.233e-09 mol s^-1 g^-1, concentration(NADPH) 0.0005 M, Km(7-Ethoxyresorufin) 3.23e-07 ± 1.01e-07 M, concentration(7-Ethoxyresorufin) 0 to 1.4e-06 M, Vmax/Km(7-Ethoxyresorufin) 0.0295 ± 0.0271 l g^-1 s^-1
Gallus gallus: unspecific monooxygenase (EC 1.14.14.1). Source: In vitro cytochrome P450-mediated hepatic activities for five substrates in specific pathogen free chickens (PMID 11696084).
  7-Ethoxyresorufin + O2 + NADPH + H+ => Resorufin + NADP+ + Ethanol; tissue liver; rate law Michaelis-Menten; pH 7.4, 37 °C; Vmax/Km(7-Ethoxyresorufin) 0.00041 ± 4.333e-05 l g^-1 s^-1, concentration(7-Ethoxyresorufin) 0 to 1.4e-06 M, Vmax 8.117e-10 ± 1.05e-10 mol s^-1 g^-1, concentration(NADPH) 0.0005 M, Km(7-Ethoxyresorufin) 2.011e-06 ± 4.35e-07 M
Gallus gallus: unspecific monooxygenase (EC 1.14.14.1), CYP1A4 (P79760). Source: Characterization of chicken cytochrome P450 1A4 and 1A5: inter-paralog comparisons of substrate preference and inhibitor selectivity (PMID 23474502).
  7-Ethoxyresorufin + H+ + NADPH + O2 => Resorufin + Ethanol + NADP+; tissue liver; rate law Michaelis-Menten; recombinant; pH 7.5, 37 °C; concentration(NADPH) 0.00025 M, Vmax 0.05483 ± 0.003167 mol s^-1 mol^-1, concentration(7-Ethoxyresorufin) 0 to 5e-06 M, Vmax/Km(7-Ethoxyresorufin) 3.667e+04 ± 6667 M^-1 s^-1, concentration(unknown compound) 5e-08 M, Km(7-Ethoxyresorufin) 1.54e-06 ± 2.4e-07 M
Gallus gallus: unspecific monooxygenase (EC 1.14.14.1), CYP1A5 (P79761). Source: Characterization of chicken cytochrome P450 1A4 and 1A5: inter-paralog comparisons of substrate preference and inhibitor selectivity (PMID 23474502).
  H+ + NADPH + O2 + 7-Ethoxyresorufin => Resorufin + NADP+ + Ethanol; tissue liver; rate law Michaelis-Menten; recombinant; pH 7.5, 37 °C; Vmax/Km(7-Ethoxyresorufin) 1.067e+04 ± 1000 M^-1 s^-1, concentration(NADPH) 0.00025 M, Vmax 0.03533 ± 0.002167 mol s^-1 mol^-1, Km(7-Ethoxyresorufin) 3.35e-06 ± 4.1e-07 M, concentration(unknown compound) 5e-08 M, concentration(7-Ethoxyresorufin) 0 to 5e-06 M
Homo sapiens: unspecific monooxygenase (EC 1.14.14.1), CYP1A2 (P05177). Source: Functional characterization of single nucleotide polymorphisms with amino acid substitution in CYP1A2, CYP2A6, and CYP2B6 found in the Japanese population (PMID 15681899).
  7-Ethoxyresorufin + H+ + NADPH + O2 => Resorufin + Ethanol + NADP+; tissue liver; rate law Michaelis-Menten; recombinant; pH 7.4, 37 °C; kcat 0.0185 ± 0.009 s^-1, kcat/Km(7-Ethoxyresorufin) 2.2e+04 M^-1 s^-1, Km(7-Ethoxyresorufin) 9.23e-07 ± 5.59e-07 M, concentration(NADPH) 4e-05 M, concentration(7-Ethoxyresorufin) 5e-08 to 3e-06 M, concentration(unknown compound) 3e-08 M
  7-Ethoxyresorufin + O2 + H+ + NADPH => Ethanol + Resorufin + NADP+; tissue liver
Salmo salar: unspecific monooxygenase (EC 1.14.14.1).
  O2 + NADPH + 7-Ethoxyresorufin + H+ => Ethanol + NADP+ + Resorufin; rate law Noncompetitive inhibition; pH 7.4, 25 °C; concentration(Ketoconazole) 1e-06 to 4e-05 M, Ki(Ketoconazole) 7e-07 M, concentration(NADPH) 0.001 M, concentration(7-Ethoxyresorufin) 1e-07 to 3e-06 M
Sus scrofa: unspecific monooxygenase (EC 1.14.14.1). Source: EROD and MROD as Markers of Cytochrome P450 1A Activities in Hepatic Microsomes from Entire and Castrated Male Pigs (PMID 22574004).
  O2 + H+ + NADPH + 7-Ethoxyresorufin => Ethanol + NADP+ + Resorufin; tissue liver; rate law Biphasic; pH 7.4, 37 °C; Vmax 1.95e-10 mol s^-1 g^-1, Km(7-Ethoxyresorufin) 5.4e-07 M, Vmax 9.833e-11 mol s^-1 g^-1, concentration(unknown compound) 0.4 mg/ml, Km(7-Ethoxyresorufin) 1e-08 M, concentration(NADPH) 0.001 M, concentration(7-Ethoxyresorufin) 1.56e-08 to 3e-06 M
  7-Ethoxyresorufin + H+ + O2 + NADPH => NADP+ + Ethanol + Resorufin; tissue liver; inhibited by Ellipticine; rate law Inhibition; pH 7.4, 37 °C; Ki(Ellipticine) 1.7e-08 M, concentration(7-Ethoxyresorufin) 2.5e-07 to 2e-06 M, concentration(NADPH) 0.001 M, concentration(unknown compound) 0.4 mg/ml, concentration(Ellipticine) 1e-07 to 2e-05 M
  H+ + O2 + NADPH + 7-Ethoxyresorufin => Resorufin + Ethanol + NADP+; tissue liver; rate law Biphasic; pH 7.4, 37 °C; concentration(7-Ethoxyresorufin) 1.56e-08 to 3e-06 M, Km(7-Ethoxyresorufin) 1e-08 M, Vmax 2.533e-10 mol s^-1 g^-1, concentration(NADPH) 0.001 M, Vmax 1.217e-10 mol s^-1 g^-1, Km(7-Ethoxyresorufin) 1.25e-06 M, concentration(unknown compound) 0.4 mg/ml
  7-Ethoxyresorufin + O2 + H+ + NADPH => Resorufin + NADP+ + Ethanol; tissue liver; inhibited by Ellipticine; rate law Inhibition; pH 7.4, 37 °C; concentration(NADPH) 0.001 M, Ki(Ellipticine) 2.1e-08 M, concentration(unknown compound) 0.4 mg/ml, concentration(7-Ethoxyresorufin) 2.5e-07 to 2e-06 M, concentration(Ellipticine) 1e-07 to 2e-05 M
  NADPH + H+ + O2 + 7-Ethoxyresorufin => Ethanol + NADP+ + Resorufin; tissue liver; inhibited by alpha-Naphthoflavone; rate law Inhibition; pH 7.4, 37 °C; Ki(alpha-Naphthoflavone) 3.1e-08 M, concentration(7-Ethoxyresorufin) 2.5e-07 to 2e-06 M, concentration(alpha-Naphthoflavone) 1e-07 to 2e-05 M, concentration(NADPH) 0.001 M, concentration(unknown compound) 0.4 mg/ml
  7-Ethoxyresorufin + NADPH + H+ + O2 => Resorufin + NADP+ + Ethanol; tissue liver; inhibited by alpha-Naphthoflavone; rate law Inhibition; pH 7.4, 37 °C; Ki(alpha-Naphthoflavone) 9.6e-08 M, concentration(unknown compound) 0.4 mg/ml, concentration(alpha-Naphthoflavone) 1e-07 to 2e-05 M, concentration(NADPH) 0.001 M, concentration(7-Ethoxyresorufin) 2.5e-07 to 2e-06 M